Protoporphyrin-IX biosynthesis in Saccharophagus degradans (strain 2-40 / ATCC 43961 / DSM 17024)

Class: Porphyrin-containing compound metabolism

Sub-pathway: 5-aminolevulinate from L-glutamyl-tRNA(Glu)
Step 1 of 2: Glutamyl-tRNA reductase, gene hemA (Sde_3252), UniProt Q21FM2, EC 1.2.1.70
  (S)-4-amino-5-oxopentanoate + tRNA(Glu) + NADP(+) = L-glutamyl-tRNA(Glu) + NADPH + H(+) [RHEA:12344]
  Evidence for the pathway: by sequence model
Step 2 of 2: Glutamate-1-semialdehyde 2,1-aminomutase, gene hemL (Sde_0827), UniProt Q21MJ0, EC 5.4.3.8
  (S)-4-amino-5-oxopentanoate = 5-aminolevulinate [RHEA:14265]
  Cofactors: pyridoxal 5'-phosphate
  Location: Cytoplasm
  Evidence for the pathway: by sequence model

Sub-pathway: coproporphyrinogen-III from 5-aminolevulinate
Step 4 of 4: Uroporphyrinogen decarboxylase, gene hemE (Sde_2681), UniProt Q21H88, EC 4.1.1.37
  uroporphyrinogen III + 4 H(+) = coproporphyrinogen III + 4 CO2 [RHEA:19865]
  Location: Cytoplasm
  Function: Catalyzes the decarboxylation of four acetate groups of uroporphyrinogen-III to yield coproporphyrinogen-III.
  Evidence for the pathway: by sequence model

Sub-pathway: protoporphyrinogen-IX from coproporphyrinogen-III (O2 route)
Step 1 of 1: Oxygen-dependent coproporphyrinogen-III oxidase, gene hemF (Sde_0025), UniProt Q21PU0, EC 1.3.3.3
  coproporphyrinogen III + O2 + 2 H(+) = protoporphyrinogen IX + 2 CO2 + 2 H2O [RHEA:18257]
  Cofactors: a divalent metal cation
  Location: Cytoplasm
  Evidence for the pathway: by sequence model
